Relations of Homo sapiens MYO3B in Comparative Toxicogenomics Database, through Pathway Commons
Gene-to-gene relations here were derived automatically, often by joining two papers through a shared chemical. They need not mean that one gene acts on the other.

MYO3B has its expression controlled by NOG [PMID 27188386].
MYO3B is affected by Arsenic [PMID 25304211]; CGP 52608 [PMID 28238834]; aflatoxin B1 [PMID 27153756, 30157460]; avobenzone [PMID 31016361]; belinostat [PMID 26272509]; benzo[a]pyrene [PMID 27901495, 30157460]; bis(2-ethylhexyl) phthalate [PMID 31163220]; bisphenol A [PMID 31601247]; clothianidin [PMID 31626844]; dorsomorphin [PMID 27188386]; ethyl methanesulfonate [PMID 23649840]; folic acid [PMID 21867686]; fulvestrant [PMID 31601247]; hydroquinone O-beta-D-glucopyranoside [PMID 17103032]; ivermectin [PMID 32959892]; methyl methanesulfonate [PMID 23649840]; methylmercury chloride [PMID 28001369, 34328791]; phenylmercury acetate [PMID 26272509, 27188386]; sodium arsenite [PMID 34032870]; trichostatin A [PMID 24935251, 26272509, 27188386]; valproic acid [PMID 23179753, 24383497, 25979313, 26272509, 27188386, 28001369]; vanadyl sulfate [PMID 16330358]; vorinostat [PMID 27188386].
MYO3B is in a complex with RORA.